Digestion
Organism: Homo sapiens
Source: UniProt keyword, keyword

Members (10):
CLPS, CTRB1, CTRB2, PGA3, PGA4, PGA5, PGC, PRSS1, PRSS2, PRSS3